P. infestans infection cycle and the many roles effectors play in modulating plant cellular processes
The cell biology of late blight disease. Stephen C Whisson, et al. Curr Opin Microbiol. 2016 Dec;34:127-135. PMC5340842, F1

Diagram of the P. infestans infection cycle and the many roles effectors play in modulating plant cellular processes. The main dispersal stage is the multinucleate sporangium (S) which either germinates directly or releases zoospores (Z). Zoospores rapidly encyst (C) on a host plant then germinate to form an appressorium-like (A) swelling at the end of the germ tube, under which penetration takes place to form the infection vesicle (IV). From this intercellular hyphae extend and grow between host cells, projecting haustoria (H) into cells. The haustoria are the sites of secretion of the RXLR class of effectors (shown in red) and some of their characterised protein targets and activities are represented in this diagram. Several effectors are attuned to suppress signal transduction pathways emanating from membrane-bound, BRASSINOSTEROID-ASSOCIATED KINASES 1 (BAK1)-dependent receptors such as FLAGELLIN-SENSING 2 (FLS2), and can act redundantly. Some effectors act to inhibit specific immune response factors and pathways, while others promote the activity of negative regulators which can thus be regarded as susceptibility factors (S factors). Several effectors target diverse nuclear-located processes while others target processes involving the endoplasmic reticulum (ER), vesicles in the secretory pathway, the plasma membrane, or autophagosomes.

Text mining of the figure suggests these Homo sapiens genes: TF, BAK1, MAP3K2, MAP2K2, MAP2K3, MAP2K1, MAP3K1
